5-aminolevulinate synthase
Rhea reaction RHEA:12921

Enzyme classification: EC 2.3.1.37, 5-aminolevulinate synthase
Equation: succinyl-CoA + glycine + H(+) = 5-aminolevulinate + CO2 + CoA
Left side:
- succinyl-CoA [succinyl-CoA(5−)]: CHEBI:57292; formula C25H35N7O19P3S, charge -5; SMILES CC(C)(COP(=O)([O-])OP(=O)([O-])OC[C@H]1O[C@@H](n2cnc3c(N)ncnc32)[C@H](O)[C@@H]1OP(=O)([O-])[O-])[C@@H](O)C(=O)NCCC(=O)NCCSC(=O)CCC(=O)[O-]
- glycine [glycine zwitterion]: CHEBI:57305; formula C2H5NO2, charge 0; SMILES [NH3+]CC(=O)[O-]
- H(+) [hydron]: CHEBI:15378; formula H, charge 1; SMILES [H+]
Right side:
- 5-aminolevulinate [5-ammoniolevulinate]: CHEBI:356416; formula C5H9NO3, charge 0; SMILES [NH3+]CC(=O)CCC(=O)[O-]
- CO2 [carbon dioxide]: CHEBI:16526; formula CO2, charge 0; SMILES O=C=O
- CoA [coenzyme A(4−)]: CHEBI:57287; formula C21H32N7O16P3S, charge -4; SMILES CC(C)(COP(=O)([O-])OP(=O)([O-])OC[C@H]1O[C@@H](n2cnc3c(N)ncnc32)[C@H](O)[C@@H]1OP(=O)([O-])[O-])[C@@H](O)C(=O)NCCC(=O)NCCS
Reaction SMILES (left to right): CC(C)(COP(=O)([O-])OP(=O)([O-])OC[C@H]1O[C@@H](N2C=NC3=C2N=CN=C3N)[C@H](O)[C@@H]1OP(=O)([O-])[O-])[C@@H](O)C(=O)NCCC(=O)NCCSC(=O)CCC(=O)[O-].[NH3+]CC(=O)[O-].[H+]>>[NH3+]CC(=O)CCC(=O)[O-].O=C=O.CC(C)(COP(=O)([O-])OP(=O)([O-])OC[C@H]1O[C@@H](N2C=NC3=C2N=CN=C3N)[C@H](O)[C@@H]1OP(=O)([O-])[O-])[C@@H](O)C(=O)NCCC(=O)NCCS
Status: approved, chemically balanced.
Gene Ontology function: GO:0003870 5-aminolevulinate synthase activity
Cross-references: MetaCyc 5-AMINOLEVULINIC-ACID-SYNTHASE-RXN; Reactome R-HSA-189442.5; KEGG R00830

Enzymes curated in Swiss-Prot (40 proteins, 31 organisms):
- Homo sapiens (Human): ALAS1, 5-aminolevulinate synthase, non-specific, mitochondrial (P13196; physiological direction left-to-right; experimental; PMID:16234850, PMID:17975826); ALAS2, 5-aminolevulinate synthase, erythroid-specific, mitochondrial (P22557; physiological direction left-to-right; experimental; PMID:14643893, PMID:21252495, PMID:21309041, PMID:21653323, PMID:32499479, PMID:34492704)
- Mus musculus (Mouse): Alas2, 5-aminolevulinate synthase, erythroid-specific, mitochondrial (P08680; physiological direction left-to-right; experimental; PMID:3557128, PMID:8268805); Alas1, 5-aminolevulinate synthase, non-specific, mitochondrial (Q8VC19; physiological direction left-to-right; by similarity)
- Rattus norvegicus (Rat): Alas1, 5-aminolevulinate synthase, non-specific, mitochondrial (P13195; physiological direction left-to-right; by similarity); Alas2, 5-aminolevulinate synthase, erythroid-specific, mitochondrial (Q63147; physiological direction left-to-right; experimental; PMID:8407861)
- Saccharomyces cerevisiae (strain ATCC 204508 / S288c) (Baker's yeast): HEM1, 5-aminolevulinate synthase, mitochondrial (P09950; experimental; PMID:6381051)
- Agaricus bisporus (White button mushroom): hem1, 5-aminolevulinate synthase, mitochondrial (Q92403; by similarity)
- Agrobacterium radiobacter: hemA, 5-aminolevulinate synthase (P26505)
- Aspergillus nidulans (strain FGSC A4 / ATCC 38163 / CBS 112.46 / NRRL 194 / M139) (Emericella nidulans): hemA, 5-aminolevulinate synthase, mitochondrial (P38092; by similarity)
- Bos taurus (Bovine): ALAS1, 5-aminolevulinate synthase, non-specific, mitochondrial (A6QLI6; physiological direction left-to-right; by similarity); ALAS2, 5-aminolevulinate synthase, erythroid-specific, mitochondrial (Q3ZC31; physiological direction left-to-right; by similarity)
- Bradyrhizobium diazoefficiens (strain JCM 10833 / BCRC 13528 / IAM 13628 / NBRC 14792 / USDA 110): hemA, 5-aminolevulinate synthase (P08262)
- Candida albicans (strain SC5314 / ATCC MYA-2876) (Yeast): HEM1, 5-aminolevulinate synthase, mitochondrial (O94069; by similarity)
- Candida glabrata (strain ATCC 2001 / BCRC 20586 / JCM 3761 / NBRC 0622 / NRRL Y-65 / CBS 138) (Yeast) (Nakaseomyces glabratus): HEM1, 5-aminolevulinate synthase, mitochondrial (Q6FXE3; by similarity)
- Cereibacter sphaeroides (strain ATCC 17023 / DSM 158 / JCM 6121 / CCUG 31486 / LMG 2827 / NBRC 12203 / NCIMB 8253 / ATH 2.4.1.) (Rhodobacter sphaeroides): hemA, 5-aminolevulinate synthase 1 (Q04512); hemT, 5-aminolevulinate synthase 2 (Q06965)
- Danio rerio (Zebrafish) (Brachydanio rerio): alas2, 5-aminolevulinate synthase, erythroid-specific, mitochondrial (Q9YHT4; physiological direction left-to-right; by similarity)
- Debaryomyces hansenii (strain ATCC 36239 / CBS 767 / BCRC 21394 / JCM 1990 / NBRC 0083 / IGC 2968) (Yeast) (Torulaspora hansenii): HEM1, 5-aminolevulinate synthase, mitochondrial (Q6BX71; by similarity)
- Delphinapterus leucas (Beluga whale): ALAS1, 5-aminolevulinate synthase, non-specific, mitochondrial (Q9XS79; physiological direction left-to-right; by similarity); ALAS2, 5-aminolevulinate synthase, erythroid-specific, mitochondrial (Q9XT75; physiological direction left-to-right; by similarity)
- Eremothecium gossypii (strain ATCC 10895 / CBS 109.51 / FGSC 9923 / NRRL Y-1056) (Yeast) (Ashbya gossypii): HEM1, 5-aminolevulinate synthase, mitochondrial (Q75DX7; by similarity)
- Gallus gallus (Chicken): ALAS1, 5-aminolevulinate synthase, non-specific, mitochondrial (P07997; physiological direction left-to-right; by similarity); ALAS2, 5-aminolevulinate synthase, erythroid-specific, mitochondrial (P18080; physiological direction left-to-right; by similarity)
- Kluyveromyces lactis (strain ATCC 8585 / CBS 2359 / DSM 70799 / NBRC 1267 / NRRL Y-1140 / WM37) (Yeast) (Candida sphaerica): HEM1, 5-aminolevulinate synthase, mitochondrial (P78698; by similarity)
- Neurospora crassa (strain ATCC 24698 / 74-OR23-1A / CBS 708.71 / DSM 1257 / FGSC 987): alv-1, 5-aminolevulinate synthase, mitochondrial (Q7RVY5; by similarity)
- Opsanus tau (Oyster toadfish) (Gadus tau): alas2, 5-aminolevulinate synthase, erythroid-specific, mitochondrial (P43090; physiological direction left-to-right; by similarity); alas1, 5-aminolevulinate synthase, non-specific, mitochondrial (P43091; physiological direction left-to-right; by similarity)
- Paracoccus denitrificans (strain Pd 1222): hemA, 5-aminolevulinate synthase (P43089)
- Pongo abelii (Sumatran orangutan) (Pongo pygmaeus abelii): ALAS2, 5-aminolevulinate synthase, erythroid-specific, mitochondrial (Q5R557; physiological direction left-to-right; by similarity); ALAS1, 5-aminolevulinate synthase, non-specific, mitochondrial (Q5R9R9; physiological direction left-to-right; by similarity)
- Rhizobium meliloti (strain 1021) (Ensifer meliloti) (Sinorhizobium meliloti): hemA, 5-aminolevulinate synthase (P08080)
- Rhodobacter capsulatus (strain ATCC BAA-309 / NBRC 16581 / SB1003): hemA, 5-aminolevulinate synthase (P18079)
- Rickettsia bellii (strain RML369-C): hemA, 5-aminolevulinate synthase (Q1RIV2)
- Rickettsia conorii (strain ATCC VR-613 / Malish 7): hemA, 5-aminolevulinate synthase (Q92G23)
- Rickettsia felis (strain ATCC VR-1525 / URRWXCal2) (Rickettsia azadi): hemA, 5-aminolevulinate synthase (Q4UJV4)
- Rickettsia prowazekii (strain Madrid E): hemA, 5-aminolevulinate synthase (Q9ZCB8)
- Rickettsia typhi (strain ATCC VR-144 / Wilmington): hemA, 5-aminolevulinate synthase (Q68VS3)
- Schizosaccharomyces pombe (strain 972 / ATCC 24843) (Fission yeast): hem1, 5-aminolevulinate synthase, mitochondrial (O14092; by similarity)
- Yarrowia lipolytica (strain CLIB 122 / E 150) (Yeast) (Candida lipolytica): HEM1, 5-aminolevulinate synthase, mitochondrial (Q6CCW0; by similarity)

Literature: PMID:309883, PMID:10090759, PMID:14643893, PMID:7592562, PMID:2347585, PMID:5035685
